4-Bromophenol-2,3-epoxide <=> 4-Bromocatechol
KEGG reaction R07076

Equation:
4-Bromophenol-2,3-epoxide <=> 4-Bromocatechol

Compounds:
- 4-Bromocatechol (C14843, C6H5BrO2)
- 4-Bromophenol-2,3-epoxide (C14845, C6H5BrO2)

Substrate-product pairs:
- 4-Bromocatechol / 4-Bromophenol-2,3-epoxide (RC01766)

Pathways:
- Metabolism of xenobiotics by cytochrome P450 (map00980)

Comment:
- non enzymatic
